ABT1: pathway-derived functional interactions
Reactome functional interaction network. Organism: Homo sapiens.

- ABT1 is acted on by [expression control] ATF3, CEBPB, EP300, GTF2B, SPI1.